Pathway figure: TMEM16E-dependent macropinocytosis
Paper: Activation of TMEM16E scramblase induces ligand independent growth factor receptor signaling and macropinocytosis for membrane repair. Jung-Eun Kim, et al. Commun Biol. 2025;8(NA). PMC11724107, F8
Possible Homo sapiens genes, matched automatically to the figure's text: FZD4, NMUR1, LPAR3, LGR6, MRGPRX3, MRGPRX4, GPR151, OXER1, GPRC6A, MRGPRX1, VN1R17P, GPR166P, GRM1, GRM2, GRM3, GRM4, GRM5, GRM6, GRM7, GRM8, CASR, GABBR1, GABBR2, GPR156, GPR158, GPR179, GPRC5A, GPRC5B, GPRC5C, GPRC5D, ANO5, RAPGEF5, HSPG2, PLCE1, PLCZ1, PLCB1, PLCB2, PLCB3, PLCB4, PLCD1, PLCD3, PLCD4, PLCG1, PLCG2, SERPINA4, ACTA1, ACTA2, ACTB, ACTC1, ACTG1, ACTG2, PIK3CA, PIK3CB, PIK3CD, PIK3CG, PIK3R3, PIK3R4, PIK3R5, PIK3R6, PIK3R1, PIK3R2, TCF23, ATP2A1, ATP2A2, ATP2A3, ERVK-8, ERVK-10, ERVK-9, ERVK-21, ERVK-18, ERVK-25, ERVK-24, ERVK-19

Caption: TMEM16E-dependent scramblase is activated by 1 μM A23187 or 10 μM Oxo-M in cells expressing TMEM16E or co-expressing M1R and TMEM16E. Application of 1 μM A23187 allows extracellular Ca2+ to enter cells, and application of 10 μM Oxo-M activates M1R, and Ca2+ release from the ER. Increased intracellular Ca2+ binds to TMEM16E, activating scramblase activity. The scramblase translocates PS from the inner leaflet to the outer leaflet, where it binds to AVs. PI(4,5)P2 clustered at TMEM16E interacts with and activates GFR, resulting in PI3K activation and synthesis of PI(3,4,5)P3. Increased PI(3,4,5)P3 induces membrane ruffling and priming to form macropinosomes. Macropinosomes fuse with lysosomes; AVs and GFRs are degraded through the lysosomal degradation pathway, and TMEM16E is recycled into the plasma membrane. In addition, intracellular calcium is regulated by TMEM16E and SERCA pumps located in the ER. The images and every material element by the authors using Microsoft Office PowerPoint 365 (Microsoft)
